ZCCHC7
Type: protein
Organism: Homo sapiens
Identifier: Q8N3Z6
Protein name: Zinc finger CCHC domain-containing protein 7

Targets:
- ZCCHC7 is a component of NEXT complex, TENT4A-ZCCHC7 variant (complex). PMID 21855801
- ZCCHC7 is a component of NEXT complex, TENT4B-ZCCHC7 variant (complex). PMID 21855801